hsa-miR-590
Organism: Homo sapiens
Identifier: MIMAT0003258

Regulation collected from pathway and interaction resources:
ATF3 (Cyclic AMP-dependent transcription factor ATF-3) represses transcription of hsa-miR-590 [TransmiR; PMID 25150595]
ILF3 (Interleukin enhancer-binding factor 3) represses transcription of hsa-miR-590 [TransmiR; PMID 27735951]
TP53 (Cellular tumor antigen p53) represses transcription of hsa-miR-590 [TransmiR; PMID 26886852]